Spryd4 (MGI:MGI:1913951)
Organism: Mus musculus
Type: Gene Ontology causal activity model

Annotated activities:
- Spryd4 has no recorded molecular function [GO_REF:0000015]
- Spryd4 has no recorded biological process [GO_REF:0000015]
Other statements:
- Spryd4 (located in mitochondrion) [PMID 18614015]